Vasular tissue, leaf
Arabidopsis thaliana, GreenCells

Tissue: leaf

Markers from single-cell data (lncRNA) (2):
- STRG.305
- ATHA_LNC000309
